Propofol inhibits parthanatos via ROS–ER–calcium–mitochondria signal pathway in vivo and vitro
Propofol inhibits parthanatos via ROS–ER–calcium–mitochondria signal pathway in vivo and vitro. Hanhui Zhong, et al. Cell Death Dis. 2018 Oct;9(10):932. PMC6141459, Fig. 7

MNNG or OGD/reoxygenation induces the generation of ROS, which can directly lead to parthanatos or target ER calcium channels (IP3R), leading to the release of calcium from the ER into the cytosol. As a result, mitochondria take up Ca2+, which leads to mitochondrial depolarization, and in turn promotes mitochondrial ROS production. Mitochondrial ROS can lead to parthanatos or further increase Ca2+ release from ER, resulting in a vicious feedback cycle. Besides, Propofol can inhibit the generation of ROS and Ca2+, which in turn inhibits parthanatos

Possible Homo sapiens genes, matched automatically to the figure's text: PARP11, AIFM1, NLRP1
